Schematic illustration depicting the influence of major genetic alterations in NSCLC on ferroptosis sensitivity and resistance, primarily through dysregulation of iron metabolism, lipid peroxidation, and antioxidant defense mechanisms
Genetic mutations governing ferroptosis sensitivity and resistance: a precision approach to cancer therapy. Peyman Tabnak, et al. Cell Death Dis. 2026 Dec;17(1). PMC13315318, F2

EGFR mutations promote ferroptosis vulnerability during initial treatment phases (such as with gefitinib) by suppressing GPX4 expression, disrupting iron balance, and modulating downstream lipid regulators like AKR1C1 and SCD1 via pathways involving MAPK and MEF2C. In contrast, KEAP1 loss or mutation results in constitutive activation of NRF2, which dimerizes with sMaf proteins at ARE to upregulate protective genes including NAD(P)H quinone dehydrogenase 1 (NQO1), thereby reinforcing antioxidant defenses and driving ferroptosis resistance. KRAS mutations (notably G12C) enhance ferroptosis susceptibility by inhibiting CERK, modulating USP13, and affecting voltage-dependent anion channel (VDAC)-mediated mitochondrial function, leading to cytochrome c (Cyt-c) release, elevated ROS, and increased vulnerability to inducers like RAS-selective lethal 3 (RSL3). TP53 mutations impair the peroxisome PGC-1α–forkhead box M1 (FOXM1) axis (with contributions from MEF2C), weakening oxidative stress regulation and ferroptosis control. PTEN mutations, often in concert with ELF3 transcription factor dysregulation, reprogram metabolism, such as by elevating SCD1 and solute carrier family 7 member 11 (SLC7A11, encoding the xCT subunit of system Xc⁻), to confer resistance to ferroptotic death. STK11 alterations similarly promote resistance through metabolic shifts. SOX2 mutations impair cystine uptake and can paradoxically increase ferroptosis sensitivity. Additionally, SETD5 contributes to radioresistance and ferroptosis suppression in certain contexts. Collectively, these mutation-specific pathways underscore the therapeutic promise of inducing ferroptosis (e.g., via agents like RSL3) to overcome treatment resistance and enhance precision strategies in genetically heterogeneous NSCLC

Text mining of the figure suggests these Homo sapiens genes: KRAS, USP13, GPX4, EGFR, BRAF, FOXM1, MEF2C, AKR1C1, STK11, CERK, KEAP1, SOX2, SLC7A11, ELF3, SETD5, PTEN
